Enzyme: Transferred to 3.4.21.68
EC 3.4.99.26
Class: Hydrolases > Acting on peptide bonds (peptidases) > Endopeptidases of unknown catalytic mechanism (sub-subclass is currently empty)

Comment:
- Transferred entry: urokinase. Now EC 3.4.21.68, t-plasminogen activator

History:
- EC 3.4.99.26 created 1972, deleted 1978 [transferred to EC 3.4.21.31, deleted 1992]
